TPA023
Type: synthetic organic

Targets:
- GABAA receptor α1 subunit [GABRA1] (allosteric modulator, antagonist, non-selective; human)
- GABAA receptor α2 subunit [GABRA2] (allosteric modulator, partial agonist, selective; human; low efficacy; PMID 30275042)
- GABAA receptor α3 subunit [GABRA3] (allosteric modulator, partial agonist, selective; human; low efficacy, partially selective; PMID 30275042)
- GABAA receptor α5 subunit [GABRA5] (allosteric modulator, antagonist, non-selective; human)